NCAPH (Homo sapiens): relations recorded in Comparative Toxicogenomics Database
Gene-to-gene relations here were derived automatically, often by joining two papers through a shared chemical. They need not mean that one gene acts on the other.

NCAPH has its expression controlled by NOG [PMID 27188386].
NCAPH has its state changed by OGA.
NCAPH is affected by (-)-demecolcine [PMID 23649840]; (-)-epigallocatechin 3-gallate [PMID 22079256]; 17beta-estradiol [PMID 16514628, 18310284, 19167446]; 2,3,7,8-tetrachlorodibenzodioxine [PMID 21496263, 34747641]; 2-palmitoylglycerol [PMID 37199045]; Arsenic Trioxide [PMID 19128835]; Copper [PMID 20971185]; Dasatinib [PMID 20579391]; FR900359 [PMID 37730182]; N-Nitrosopyrrolidine [PMID 32234424]; N-methyl-4-phenylpyridinium [PMID 24810058]; Resveratrol [PMID 19167446, 25311616]; acrylamide [PMID 32763439]; afimoxifene [PMID 16514628]; aflatoxin B1 [PMID 20106945, 27153756]; all-trans-retinoic acid [PMID 33167477]; antimycin A [PMID 33512557]; azathioprine [PMID 22623647]; benzo[a]pyrene [PMID 20064835, 27901495, 32234424]; benzo[a]pyrene diol epoxide I [PMID 19150397]; bisphenol A [PMID 25181051, 29275510, 37567409]; caffeine [PMID 35688186]; calcitriol [PMID 21592394]; cisplatin [PMID 21858171]; clozapine [PMID 34122009, 36482696].
NCAPH is affected by cobalt dichloride [PMID 19320972]; copper(II) sulfate [PMID 19549813]; coumarin [PMID 35688186]; coumestrol [PMID 19167446]; cyclosporin A [PMID 19159671, 20106945, 21632981, 25562108, 27989131]; deguelin [PMID 33512557]; diallyl trisulfide [PMID 34995734]; dioxygen [PMID 26516004]; dorsomorphin [PMID 27188386]; doxorubicin [PMID 29803840, 30031762]; enzyme inhibitor [PMID 23301498]; ethyl methanesulfonate [PMID 23649840]; folic acid [PMID 24657277]; formaldehyde [PMID 23649840]; fulvestrant [PMID 16514628]; geraniol [PMID 27683099]; haloperidol [PMID 34122009]; ivermectin [PMID 32959892]; lead(0) [PMID 28903495]; lucanthone [PMID 21148553]; menadione [PMID 20044591]; methotrexate [PMID 24657277]; methyl methanesulfonate [PMID 23649840, 26011545]; paracetamol [PMID 22230336, 26690555, 33387578]; perfluorooctanoic acid [PMID 26879310, 36326898].
NCAPH is affected by phenethyl isothiocyanate [PMID 26678675]; phenylmercury acetate [PMID 26272509, 27188386]; phytoestrogen [PMID 18310284]; picoxystrobin [PMID 33512557]; piroxicam [PMID 21858171]; potassium chromate [PMID 22079256]; pyrimidifen [PMID 33512557]; raloxifene hydrochloride [PMID 16514628]; rotenone [PMID 33512557]; sodium arsenite [PMID 28595984, 34032870]; sunitinib [PMID 31533062]; testosterone [PMID 21592394]; tetrahydropalmatine [PMID 20109541]; triclosan [PMID 30510588]; valproic acid [PMID 23179753, 25979313, 28001369].